Automatic matches of the figure's words to Homo sapiens gene names (unchecked): CD80, CD86, CD28, FOXP3, TSLP, LAG3

Caption: Surface molecules involved in DC-Treg cell crosstalk. Via the CD28/CTLA-4/B7 pathway, the PD-L1/PD-1 inhibitory feedback loop, and the potential LAG-3/TCR/MHC-II inhibitory feedback loop, DCs can affect the generation of Tregs, and Tregs can affect the tolerance of DCs. GITRL, TSLPR, DEC-205, DCIR-2, and CD31 are also key molecules for DC-dependent Treg cell generation. CTLA-4, cytotoxic T lymphocyte antigen 4; PD-L1, programmed cell death ligand 1; PD-1, programmed cell death receptor; LAG-3, lymphocyte activation gene 3; TCR, T cell receptor; MHC-II, major histocompatibility complex class II; GITR, glucocorticoid-induced tumor necrosis factor receptor; GITRL, glucocorticoid-induced tumor necrosis factor receptor ligand; TSLP, thymic stromal lymphopoietin; DCIR2, dendritic cell inhibitory receptor 2.
Paper: Crosstalk between dendritic cells and regulatory T cells: Protective effect and therapeutic potential in multiple sclerosis. Ruoyu Li, et al. Front Immunol. 2022;13:970508. PMC9513370, F2
Pathway figure: Crosstalk between dendritic cells and regulatory T cells: Protective effect and therapeutic potential in multiple sclerosis
